PRRC2A: innate immunity interactions
Curated in InnateDB. Organism: Homo sapiens.

- BMI1 interacts with PRRC2A (physical association). coimmunoprecipitation, epithelial cell, prostate gland, PMID 24457600; affinity chromatography technology, PMID 24457600
- Complex of 9 interactors (physical association). anti tag coimmunoprecipitation, epithelial cell, embryonic kidney cell line, PMID 21903422